A KEGG ortholog group

Diseases
- Autosomal recessive intellectual developmental disorder (H00768)

Functional classification
- KEGG Orthology (KO) > Brite Hierarchies > Protein families: genetic information processing > Transfer RNA biogenesis
- Transfer RNA biogenesis > Eukaryotic type > tRNA modification factors > Elongator complex

This ortholog is elongator complex protein 2.
KEGG ortholog K11374
Symbol: ELP2

Genes in model organisms
- Homo sapiens (human): ELP2
- Mus musculus (house mouse): Elp2
- Drosophila melanogaster (fruit fly): Elp2
- Caenorhabditis elegans (nematode): elpc-2
- Saccharomyces cerevisiae (budding yeast): ELP2
- Arabidopsis thaliana (thale cress): ELP2
- Rattus norvegicus (rat): Elp2
- Danio rerio (zebrafish): elp2
- Schizosaccharomyces pombe (fission yeast): elp2
- Oryza sativa japonica (Japanese rice): 4345916

Cross-references
- COG: COG2319

References
- Huang B et al. An early step in wobble uridine tRNA modification requires the Elongator complex. RNA 11:424-36 (2005) PMID:15769872
